The Pseudomonas phage phiKMV (PpKMV holin) Family (TC 1.E.61)

Transporter Classification Database family. Class 1: Channels/Pores; subclass 1.E: Holins. 2 transport systems.

1.E.61.1.1  Holin (gene 44) of Pseudomonas phage phiKMV of 66 aas and 1 TMS. The holin accumulates harmlessly in the cytoplasmic membrane until it reaches a critical concentration that triggers the formation of nanometer-scale pores (pinholes) causing host cell membrane depolarization and a protein, endolysin orcytolysin refolding and release into the periplasmic space (Briers et al. 2011). The 66 aa holin from Pseudomonas phage AIIMS-Pa-Ai (genbank acc # QPP21131.1) is identical to this one (Rathor et al. 2022). An identical protein in the region of overlap has 77 aas (Rathor et al. 2022).
Example: Holin of phage phiKMV
Protein: 44 (Q7Y2C1) - Holin - Pseudomonas phage phiKMV - 1 TMS - Host cell inner membrane / Single-pass type II membrane protein

1.E.61.1.2  Holin homologue of 79 aas and 1 TMS.
Example: Holin of Pseudomonas tolaasii
Protein: WP_080520514.1 - hypothetical protein - Pseudomonas tolaasii - 1 TMS